Caption: Possible mechanisms of antipsychotic adverse metabolic effects. The energy homeostasis pathway is complex and provides numerous possible mechanisms that might explain AP-related weight gain and metabolic effects. Arrow at end of line indicates activation of pathway and perpendicular bar denotes inhibition. Neuroendocrine signaling molecules are bolded. Potential AP inputs are italicized and represented by dotted lines. ARC, arcuate nucleus; LH, lateral hypothalamus; NPY, neuropeptide Y; AgRP, agouti-related peptide; POMC, pro-opiomelanocortin; NPYR, neuropeptide Y receptor; MC4R, Melanocortin 4 Receptor; α-MSH, alpha-Melanocyte-stimulating hormone.
Paper: The Burden of Antipsychotic-Induced Weight Gain and Metabolic Syndrome in Children. Mark R. Libowitz, et al. Front Psychiatry. 2021;12:623681. PMC7994286, F2
Pathway figure: Possible mechanisms of antipsychotic adverse metabolic effects
